1,4-dihydroxy-6-naphthoate biosynthesis I

7 reactions in ModelSEED biochemistry, ordered through shared intermediates.

1. futalosine ribohydrolase (rxn14263): H2O + Futalosine <=> HYXN + Dehypoxanthine futalosine. EC 3.2.2.26
2. R08588 (rxn15754): Dehypoxanthine futalosine => 2 H+ + Cyclic de-hypoxanthine futalosine. EC 1.21.-.-
3. RXN-10622.c (rxn20984): Cyclic de-hypoxanthine futalosine <=> 1,4-Dihydroxy-6-naphthoate + UNKNOWN
4. RXN-12345.c (rxn22790): Adenosine + Chorismate + UNKNOWN <=> 6-amino-6-deoxyfutalosine
5. chorismate hydro-lyase (3-[(1-carboxyvinyl)oxy]benzoate-forming) (rxn40410): Chorismate => H2O + 3-[(1-Carboxyvinyl)oxy]benzoate. EC 4.2.1.151
6. S-adenosyl-L-methionine:3-[(1-carboxyvinyl)-oxy]benzoate adenosyltransferase (bicarbonate-hydrolysing, 6-amino-6-deoxyfutalosine-forming) (rxn40411): H2O + S-Adenosyl-L-methionine + 3-[(1-Carboxyvinyl)oxy]benzoate => L-Methionine + H+ + H2CO3 + 6-amino-6-deoxyfutalosine. EC 2.5.1.120
7. dehypoxanthine futalosine:S-adenosyl-L-methionine oxidoreductase (cyclizing) (rxn39912): S-Adenosyl-L-methionine + Dehypoxanthine futalosine => L-Methionine + H+ + 5'-Deoxyadenosine + Cyclic de-hypoxanthine futalosine. EC 1.21.98.1, 1.21.99.2

Classes: 1,4-dihydroxy-6-naphthoate biosynthesis; Menaquinol Biosynthesis; Quinol and Quinone Biosynthesis; Cofactor, Prosthetic Group, Electron Carrier, and Vitamin Biosynthesis

Contained in: superpathway of menaquinol-8 biosynthesis II